EC 3.5.1.112: 2'-N-acetylparomamine deacetylase (BRENDA)
Reaction: 2'-N-acetylparomamine + H2O = paromamine + acetate
Class: Hydrolases > Acting on carbon-nitrogen bonds, other than peptide bonds > In linear amides
Synonyms: btrD, kanN, neoL
BRENDA pathways: kanamycin biosynthesis
KEGG pathways: Biosynthesis of secondary metabolites
MetaCyc pathways: kanamycin biosynthesis; paromamine biosynthesis I; paromamine biosynthesis II

Truman, A.; Huang, F.; Llewellyn, N.; Spencer, J. Characterization of the enzyme BtrD from Bacillus circulans and revision of its functional assignment in the biosynthesis of butirosin (2007), Angew. Chem. Int. Ed. Engl., 46, 1462-1464.
Organisms: Niallia circulans
Substrates and products: 2'-N-acetylparomamine + H2O -> paromamine + acetate; enzyme shows no activity towards neamine, ribostamycin, and butirosin
Function: physiological function (BtrD functions as a deacetylase in the formation of butirosin)
Cloning: expressed in Escherichia coli BL21(DE3) as an N-terminally His6-tagged protein
Names used: btrD

Yokoyama, K.; Yamamoto, Y.; Kudo, F.; Eguchi, T. Involvement of two distinct N-acetylglucosaminyltransferases and a dual-function deacetylase in neomycin biosynthesis (2008), ChemBioChem, 9, 865-869.
Organisms: Streptomyces fradiae
Substrates and products: N-acetylparomamine + H2O -> paromamine + acetate
pH optimum: 7 (assay at)
Temperature optimum: 28 °C (assay at)
Cloning: expressed as a His-tagged fusion protein in Escherichia coli
Purification: purified with TALON cobalt affinity resin
Names used: neoL